Caption: Schematic pathway of DHE synthesis and possible side pathways. The chemical structure of ergosterol (A) and that of DHE having only one additional double located in the C-ring (B). (C) Synthesis of DHE from ergosterol and the possible side reactions leading to impurities: (1) ergosterol; (2) ergosteryl acetate; (3) dehydroergosteryl acetate; (4) ergosteryl D acetate; (5) ergosterol D; and (6) DHE. Adapted from Ref. .
Paper: Fluorescent Sterols and Cholesteryl Esters as Probes for Intracellular Cholesterol Transport. Katarzyna A. Solanko, et al. Lipid Insights. 2015;8(Suppl 1):95-114. PMC4902042, F3
Pathway figure: Schematic pathway of DHE synthesis and possible side pathways
